L-valine biosynthesis in Rhodospirillum rubrum (strain ATCC 11170 / ATH 1.1.1 / DSM 467 / LMG 4362 / NCIMB 8255 / S1)

Class: Amino-acid biosynthesis

Sub-pathway: L-valine from pyruvate
Step 2 of 4: Ketol-acid reductoisomerase (NADP(+)), gene ilvC (Rru_A0469), UniProt Q2RX71, EC 1.1.1.86
  (2R)-2,3-dihydroxy-3-methylbutanoate + NADP(+) = (2S)-2-acetolactate + NADPH + H(+) [RHEA:22068]
  (2R,3R)-2,3-dihydroxy-3-methylpentanoate + NADP(+) = (S)-2-ethyl-2-hydroxy-3-oxobutanoate + NADPH + H(+) [RHEA:13493]
  Cofactors: Mg(2+)
  Evidence for the pathway: by sequence model
Step 3 of 4: Dihydroxy-acid dehydratase, gene ilvD (Rru_A1786), UniProt Q2RTF9, EC 4.2.1.9
  (2R)-2,3-dihydroxy-3-methylbutanoate => 3-methyl-2-oxobutanoate + H2O [RHEA:24809]
  (2R,3R)-2,3-dihydroxy-3-methylpentanoate => (S)-3-methyl-2-oxopentanoate + H2O [RHEA:27694]
  Cofactors: [2Fe-2S] cluster, Mg(2+)
  Evidence for the pathway: by sequence model
